Organism: Escherichia coli
Category: Protein

## Summary
The ribosomal protein operon is a bicistronic operon consisting of rpsO and pnp. This operon is regulated by a Rho independent terminator, allowing for only rpsO to be transcribed if the terminator is formed

## Proteins
DNA-directed RNA polymerase subunit beta (rpoB, P0A8V2); DNA-directed RNA polymerase subunit beta' (rpoC, P0A8T7); RNA polymerase, sigma 70 (sigma D) factor (rpoD, P00579); DNA-directed RNA polymerase subunit alpha (rpoA, P0A7Z4)

## Reactions and transport
1. RNA polymerase sigma 70 (rpoC, rpoB, rpoA, rpoD) => RNA polymerase sigma 70 (rpoC, rpoB, rpoA, rpoD) (the change is not specified)
2. RNA polymerase sigma 70 (rpoC, rpoB, rpoA, rpoD) => Promoter + RNA polymerase sigma 70 (rpoC, rpoB, rpoA, rpoD)

Pathway: Operon: Ribosomal Protein rpsO II (SMP0002225, PW002293)